Equation: (R)-5-diphosphomevalonate + ATP = isopentenyl diphosphate + ADP + CO2 + phosphate
Left side:
- (R)-5-diphosphomevalonate [(R)-5-diphosphonatomevalonate(4−)]: CHEBI:57557; formula C6H10O10P2, charge -4; SMILES C[C@@](O)(CCOP(=O)([O-])OP(=O)([O-])[O-])CC(=O)[O-]
- ATP [ATP(4−)]: CHEBI:30616; formula C10H12N5O13P3, charge -4; SMILES Nc1ncnc2c1ncn2[C@@H]1O[C@H](COP(=O)([O-])OP(=O)([O-])OP(=O)([O-])[O-])[C@@H](O)[C@H]1O
Right side:
- isopentenyl diphosphate [isopentenyl diphosphate(3−)]: CHEBI:128769; formula C5H9O7P2, charge -3; SMILES C=C(C)CCOP(=O)([O-])OP(=O)([O-])[O-]
- ADP [ADP(3−)]: CHEBI:456216; formula C10H12N5O10P2, charge -3; SMILES Nc1ncnc2c1ncn2[C@@H]1O[C@H](COP(=O)([O-])OP(=O)([O-])[O-])[C@@H](O)[C@H]1O
- CO2 [carbon dioxide]: CHEBI:16526; formula CO2, charge 0; SMILES O=C=O
- phosphate [hydrogenphosphate]: CHEBI:43474; formula HO4P, charge -2; SMILES O=P([O-])([O-])O
Reaction SMILES (left to right): C[C@@](O)(CCOP(=O)([O-])OP(=O)([O-])[O-])CC(=O)[O-].NC1=NC=NC2=C1N=CN2[C@@H]1O[C@H](COP(=O)([O-])OP(=O)([O-])OP(=O)([O-])[O-])[C@@H](O)[C@H]1O>>C=C(C)CCOP(=O)([O-])OP(=O)([O-])[O-].NC1=NC=NC2=C1N=CN2[C@@H]1O[C@H](COP(=O)([O-])OP(=O)([O-])[O-])[C@@H](O)[C@H]1O.O=C=O.O=P([O-])([O-])O
Status: approved, chemically balanced.

Enzymes curated in Swiss-Prot (19 proteins, 17 organisms):
- Arabidopsis thaliana (Mouse-ear cress): MVD2 (F4JCU3; experimental; PMID:26216978); MVD1 (O23722; experimental; PMID:24327557, PMID:26216978)
- Candida albicans (strain SC5314 / ATCC MYA-2876) (Yeast): MVD (A0A1D8PC43; physiological direction left-to-right; experimental; PMID:12073030)
- Homo sapiens (Human): MVD (P53602; experimental; PMID:18823933, PMID:8626466, PMID:9392419)
- Saccharolobus solfataricus (strain ATCC 35092 / DSM 1617 / JCM 11322 / P2) (Sulfolobus solfataricus): SSO2989 (Q97UL5; experimental; PMID:23378249)
- Saccharomyces cerevisiae (strain ATCC 204508 / S288c) (Baker's yeast): MVD1 (P32377; physiological direction left-to-right; experimental; PMID:8626466)
- Aspergillus fumigatus (strain ATCC MYA-4609 / CBS 101355 / FGSC A1100 / Af293) (Neosartorya fumigata): mvd1 (Q4WNV9; physiological direction left-to-right; curator inference; PMID:16110826)
- Bos taurus (Bovine): MVD (Q0P570; by similarity)
- Danio rerio (Zebrafish) (Brachydanio rerio): mvd (Q5U403; by similarity)
- Debaryomyces hansenii (strain ATCC 36239 / CBS 767 / BCRC 21394 / JCM 1990 / NBRC 0083 / IGC 2968) (Yeast) (Torulaspora hansenii): MVD1 (Q6BY07; physiological direction left-to-right; by similarity)
- Dictyostelium discoideum (Social amoeba): mvd (Q54YQ9; by similarity)
- Eremothecium gossypii (strain ATCC 10895 / CBS 109.51 / FGSC 9923 / NRRL Y-1056) (Yeast) (Ashbya gossypii): MVD1 (Q751D8; physiological direction left-to-right; by similarity)
- Ganoderma lucidum (Ling zhi medicinal fungus) (Bracket fungus): MVD (G9BIY1; by sequence model)
- Gibberella zeae (strain ATCC MYA-4620 / CBS 123657 / FGSC 9075 / NRRL 31084 / PH-1) (Wheat head blight fungus) (Fusarium graminearum): ERG19 (I1S130; physiological direction left-to-right; curator inference; PMID:30874562)
- Mus musculus (Mouse): Mvd (Q99JF5; by similarity)
- Panax ginseng (Korean ginseng): MVD1 (D0EAP4; by similarity); MVD2 (F8QQQ7; by similarity)
- Rattus norvegicus (Rat): Mvd (Q62967; by similarity)
- Schizosaccharomyces pombe (strain 972 / ATCC 24843) (Fission yeast): mvd1 (O13963; physiological direction left-to-right; by similarity)

Literature: PMID:23378249, PMID:2752048, PMID:3768305, PMID:9392419, PMID:8626466

Enzyme classification: EC 4.1.1.33, diphosphomevalonate decarboxylase
Gene Ontology function: GO:0004163 diphosphomevalonate decarboxylase activity
Cross-references: MetaCyc DIPHOSPHOMEVALONTE-DECARBOXYLASE-RXN; KEGG R01121
Rhea entry RHEA:23732.
